Subunit: VIM
Organism: Homo sapiens

Complexes listed under this subunit:
- VIM x6 [PDB; PDB:1gk6, PDB:3ssu, PDB:8rve, PDB:3trt, PDB:3s4r, PDB:5whf, PDB:1gk4, PDB:4yv3]